Category: Type II PIP kinases (1-phosphatidylinositol-5-phosphate 4-kinase family)
Organism: Homo sapiens
Source: scConnect, family

Members (3):
PIP4K2A, PIP4K2B, PIP4K2C